Glycolysis in Spinacia oleracea (Spinach)

Class: Carbohydrate degradation

Sub-pathway: D-glyceraldehyde 3-phosphate and glycerone phosphate from D-glucose
Step 1 of 4: Hexokinase-1, gene HXK1, UniProt Q9SEK3, EC 2.7.1.1
  a D-hexose + ATP => a D-hexose 6-phosphate + ADP + H(+) [RHEA:22740]
  D-fructose + ATP => D-fructose 6-phosphate + ADP + H(+) [RHEA:16125]
  D-glucose + ATP => D-glucose 6-phosphate + ADP + H(+) [RHEA:17825]
  Location: Plastid, chloroplast outer membrane; Single-pass membrane protein
  Function: Fructose and glucose phosphorylating enzyme.
  Evidence for the pathway: by similarity
Step 2 of 4: Glucose-6-phosphate isomerase, cytosolic, gene PGIC, UniProt O82059, EC 5.3.1.9
  alpha-D-glucose 6-phosphate = beta-D-fructose 6-phosphate [RHEA:11816]
  Location: Cytoplasm
Step 4 of 4: Fructose-bisphosphate aldolase, chloroplastic, UniProt P16096, EC 4.1.2.13
  beta-D-fructose 1,6-bisphosphate = D-glyceraldehyde 3-phosphate + dihydroxyacetone phosphate [RHEA:14729]
  Location: Plastid, chloroplast
Step 4 of 4: Fructose-bisphosphate aldolase, cytoplasmic isozyme, UniProt P29356, EC 4.1.2.13
  beta-D-fructose 1,6-bisphosphate = D-glyceraldehyde 3-phosphate + dihydroxyacetone phosphate [RHEA:14729]
  Location: Cytoplasm
